Type: small molecule
Organism: Homo sapiens

Targets:
- [this small molecule] up-regulates the quantity of methionine (small molecule) as its precursor. PMID 10720211

Regulator: (6S)-5-methyltetrahydrofolate(2-)
Identifier: CHEBI:18608